Organism: Homo sapiens
Source: GO Intercell, mainclass

Members (1731):
A0AAG2TCD0, A0AAG2UUX9, A0AAG2UXZ5, AATF, ABCA12, ABI3BP, ABL1, ABL2, ACAN, ACER2, ACHE, ACKR3, ACTB, ACTG1, ACTL6A, ACTL6B, ACTN1, ACTN2, ACTN3, ACTN4, ACTR2, ACTR3, ACVR1, ACVRL1, ADA, ADAM10, ADAM12, ADAM15, ADAM17, ADAM18, ADAM19, ADAM2, ADAM22, ADAM23, ADAM32, ADAM8, ADAM9, ADAMDEC1, ADAMTS12, ADAMTS13, ADAMTS15, ADAMTS18, ADAMTS5, ADAMTS9, ADAMTSL2, ADAMTSL5, ADD2, ADGRB1, ADGRE1, ADGRE2
ADGRE5, ADGRG1, ADGRG6, ADGRL3, ADGRV1, ADIPOQ, ADORA2A, ADTRP, AFDN, AGER, AGGF1, AGR2, AGRN, AIF1, AJAP1, AJUBA, AKIP1, AKNA, AKT1, ALCAM, ALOX12, ALOX15, ALOX5, ALPK2, AMBN, AMBP, AMBRA1, AMELX, AMIGO1, AMIGO2, AMIGO3, AMOT, AMOTL1, AMOTL2, AMTN, ANGPT1, ANGPT2, ANGPTL3, ANK1, ANK3, ANKFN1, ANKRD28, ANKRD6, ANOS1, ANTXR1, ANXA1, ANXA2, ANXA2P2, ANXA9, AOC3
AP1AR, AP3B1, AP3D1, APBA1, APBB1IP, APC, APLP1, APOA1, APOA4, APOD, APP, AQP1, ARF4, ARF6, ARFGEF1, ARG1, ARG2, ARHGAP35, ARHGAP5, ARHGAP6, ARHGDIG, ARHGEF11, ARHGEF7, ARID1A, ARID1B, ARID2, ARL14, ARL2, ARPC2, ARVCF, ASCL2, ASS1, ASTL, ASTN1, ASTN2, ATM, ATN1, ATP1B1, ATP1B2, ATP2A2, ATP2C1, ATP4B, ATP5F1B, ATXN3, AXL, AZGP1, AZU1, B2M, B4GALNT2, B4GALT1
BAD, BAG4, BAIAP2, BAIAP2L1, BCAM, BCAN, BCAR1, BCL10, BCL2, BCL2L11, BCL6, BCR, BGLAP, BGN, BHLHA15, BLOC1S4, BMI1, BMP10, BMP2, BMP4, BMP5, BMP6, BMP7, BMX, BOC, BRAF, BRD2, BRD4, BRD7, BRSK1, BRSK2, BSG, BST1, BTLA, BTN2A2, BTNL2, C1QBP, C1QTNF1, C2CD4A, C2CD4B, CADM1, CADM2, CADM3, CADM4, CALR, CAMSAP3, CAP1, CAP2, CARD11, CARMIL1
CARMIL2, CASK, CASP3, CASS4, CAV1, CBFB, CBLB, CBLL1, CBLL2, CBLN1, CCDC66, CCDC80, CCDC85C, CCDC88B, CCL11, CCL19, CCL2, CCL21, CCL25, CCL28, CCL4, CCL5, CCN1, CCN2, CCN3, CCN4, CCN5, CCN6, CCR1, CCR2, CCR3, CCR7, CCR8, CD151, CD160, CD164, CD177, CD1D, CD2, CD200, CD200R1, CD209, CD22, CD226, CD24, CD248, CD27, CD274, CD276, CD28
CD2AP, CD300A, CD33, CD34, CD36, CD37, CD3E, CD3G, CD4, CD40LG, CD44, CD46, CD47, CD5, CD55, CD58, CD6, CD63, CD69, CD70, CD72, CD74, CD80, CD81, CD83, CD84, CD86, CD9, CD93, CD96, CD99, CD99L2, CDC42, CDC42BPB, CDC42EP1, CDH1, CDH10, CDH11, CDH12, CDH13, CDH15, CDH16, CDH17, CDH18, CDH19, CDH2, CDH20, CDH22, CDH23, CDH24
CDH26, CDH3, CDH4, CDH5, CDH6, CDH7, CDH8, CDH9, CDHR1, CDHR2, CDHR3, CDHR4, CDHR5, CDK5, CDK5R1, CDK5RAP2, CDK6, CDKN1A, CDKN2A, CDKN2B, CDON, CDSN, CDX2, CEACAM1, CEACAM5, CEACAM6, CEACAM8, CEBPB, CELA2A, CELSR1, CELSR2, CELSR3, CEMP1, CENPA, CERCAM, CFDP1, CFL1, CGREF1, CHADL, CHL1, CHRD, CHST10, CHST2, CHST4, CIB1, CIROP, CITED2, CKAP5, CLASP1, CLASP2
CLCA2, CLDN1, CLDN10, CLDN11, CLDN12, CLDN14, CLDN15, CLDN16, CLDN17, CLDN18, CLDN19, CLDN2, CLDN20, CLDN22, CLDN23, CLDN24, CLDN25, CLDN3, CLDN34, CLDN4, CLDN5, CLDN6, CLDN7, CLDN8, CLDN9, CLEC14A, CLEC4A, CLEC4G, CLEC4M, CLECL1P, CLIC1, CLIC4, CLSTN1, CLSTN2, CLSTN3, CNN3, CNTN1, CNTN2, CNTN3, CNTN4, CNTN5, CNTN6, CNTNAP1, CNTNAP2, CNTNAP3, CNTNAP3B, CNTNAP4, CNTNAP5, COL11A1, COL12A1
COL13A1, COL14A1, COL15A1, COL16A1, COL17A1, COL18A1, COL19A1, COL1A1, COL26A1, COL28A1, COL3A1, COL4A3, COL4A6, COL5A1, COL5A3, COL6A1, COL6A2, COL6A3, COL6A5, COL6A6, COL7A1, COL8A1, COL8A2, COMP, CORO1A, CORO1C, CORO2B, CORO7, CPLANE2, CR1, CRB1, CRB2, CRB3, CRK, CRKL, CRNN, CRTAM, CSF1, CSF3R, CSK, CSPG5, CSRP1, CSTA, CTLA4, CTNNA1, CTNNA2, CTNNA3, CTNNAL1, CTNNB1, CTNND1
CTNND2, CTSG, CTSS, CTTN, CUL5, CUZD1, CWH43, CX3CL1, CX3CR1, CXADR, CXCL12, CXCL13, CXCL8, CXCR3, CXCR4, CYFIP2, CYLD, CYP1B1, CYP26B1, CYRIB, CYTH1, CYTH3, CYTIP, DAB1, DAB2, DACH1, DACT2, DAG1, DAPK3, DAPL1, DCC, DCHS1, DCHS2, DCN, DCTN1, DDR1, DDR2, DEFB118, DENND6A, DGCR2, DGCR6, DHPS, DIAPH3, DISC1, DLC1, DLG1, DLG2, DLG3, DLG4, DLG5
DLL1, DMP1, DMTN, DNAJA3, DNAJB6, DOCK1, DOCK2, DOCK5, DOCK7, DOCK8, DPP4, DPT, DSC1, DSC2, DSC3, DSCAM, DSCAML1, DSG1, DSG2, DSG3, DSG4, DSP, DST, DTX1, DUSP1, DUSP10, DUSP22, DUSP26, DUSP3, DYNLT1, EBI3, ECM2, EDA, EDIL3, EFEMP2, EFNA1, EFNA5, EFNB1, EFNB2, EFNB3, EFS, EGFL6, EGFL7, EGFLAM, EGFR, EGR3, ELANE, ELFN1, ELFN2, ELN
EMB, EMILIN1, EMILIN2, EMP2, ENG, ENKD1, ENTPD1, EP300, EPB41L4B, EPB41L5, EPCAM, EPDR1, EPHA1, EPHA2, EPHA3, EPHA4, EPHA7, EPHA8, EPHB1, EPHB2, EPHB3, EPHB4, EPO, ERBB2, ERBB3, ERBIN, ESAM, ETS1, EXT1, EZR, F11R, F2RL3, FADD, FAF1, FAM107A, FAM89B, FAP, FARP2, FAT1, FAT2, FAT3, FAT4, FBF1, FBLIM1, FBLN1, FBLN2, FBLN5, FBLN7, FBN1, FBXO38
FBXW11, FCHO1, FER, FERMT1, FERMT2, FERMT3, FES, FEZ1, FGA, FGB, FGF10, FGF13, FGFRL1, FGG, FGL1, FGL2, FIBP, FKRP, FLG2, FLNA, FLOT1, FLOT2, FLRT1, FLRT2, FLRT3, FN1, FNDC3A, FOLR1, FOLR2, FOLR3, FOXA1, FOXA2, FOXC2, FOXF1, FOXJ1, FOXO3, FOXP3, FPR2, FREM1, FREM2, FREM3, FRMD4A, FRMD4B, FRMD5, FSCN1, FSCN2, FSCN3, FSTL3, FUT1, FUT2
FUT3, FUT4, FUT7, FUT9, FXYD5, FYB2, FYN, FZD4, FZD7, GAS6, GATA1, GATA3, GATA5, GBF1, GBP1, GCNT1, GCNT2, GFUS, GJA1, GLDN, GLI2, GLI3, GLMN, GNAS, GNRH1, GOLGA1, GOLPH3, GP1BA, GP1BB, GP5, GP6, GP9, GPAM, GPC1, GPC4, GPM6B, GPNMB, GPR4, GPR65, GPSM1, GPSM2, GRB2, GREM1, GRHL2, GRID2, GSK3A, GSK3B, GSN, GSTP1, GTPBP4
HABP2, HAPLN1, HAPLN2, HAPLN3, HAPLN4, HAS1, HAS2, HAVCR2, HBB, HCK, HDAC3, HEPACAM, HES1, HES5, HFE, HHLA2, HLA-A, HLA-DMA, HLA-DMB, HLA-DOA, HLA-DOB, HLA-DPA1, HLA-DPB1, HLA-DQA1, HLA-DQA2, HLA-DQB1, HLA-DQB2, HLA-DRA, HLA-DRB1, HLA-DRB3, HLA-DRB4, HLA-DRB5, HLA-E, HLA-G, HLX, HMCN1, HMCN2, HMGB1, HOXA7, HOXD3, HPSE, HRG, HSD17B12, HSPB1, HSPD1, HSPG2, HSPH1, HTN1, HTR2A, HTT
HYAL1, IBSP, ICAM1, ICAM2, ICAM3, ICAM4, ICAM5, ICOS, ICOSLG, IDO1, IFNA2, IFNB1, IFNG, IFNL1, IFT20, IFT74, IFT80, IGDCC3, IGDCC4, IGF1, IGF2, IGFALS, IGFBP2, IGFBP7, IGSF11, IGSF5, IGSF9, IGSF9B, IHH, IL10, IL12A, IL12B, IL12RB1, IL15, IL18, IL1A, IL1B, IL1RAP, IL1RAPL1, IL1RL2, IL1RN, IL2, IL20RB, IL21, IL23A, IL23R, IL2RA, IL2RG, IL32, IL36B
IL4, IL4I1, IL4R, IL6, IL6ST, IL7, IL7R, ILDR2, ILK, INPPL1, IRAK1, IRF1, ISLR, ITCH, ITGA1, ITGA10, ITGA11, ITGA2, ITGA2B, ITGA3, ITGA4, ITGA5, ITGA6, ITGA7, ITGA8, ITGA9, ITGAD, ITGAE, ITGAL, ITGAM, ITGAV, ITGAX, ITGB1, ITGB1BP1, ITGB2, ITGB3, ITGB3BP, ITGB4, ITGB5, ITGB6, ITGB7, ITGB8, ITGBL1, ITPKB, IZUMO1, IZUMO1R, JAG1, JAG2, JAK1, JAK2
JAK3, JAM2, JAM3, JAML, JCAD, JUP, KANK1, KAT5, KCNJ8, KDR, KIAA1614, KIF14, KIF20B, KIF25, KIF26B, KIF2C, KIFAP3, KIFC3, KIRREL1, KIRREL2, KIRREL3, KIT, KITLG, KLC1, KLF4, KLHL22, KLHL25, KLRK1, KNG1, KRIT1, KRT18, L1CAM, LACRT, LAG3, LAMA1, LAMA2, LAMA3, LAMA4, LAMA5, LAMB1, LAMB2, LAMB3, LAMB4, LAMC1, LAMC2, LAMC3, LAPTM5, LAX1, LCK, LDB1
LEF1, LEP, LGALS1, LGALS2, LGALS3, LGALS3BP, LGALS4, LGALS7B, LGALS8, LGALS9, LGALS9B, LGALS9C, LHX2, LIF, LILRB1, LILRB2, LILRB4, LIMCH1, LIMS1, LIMS2, LLGL1, LLGL2, LMLN, LMNA, LMO7, LOXL3, LPP, LPXN, LRFN3, LRFN4, LRFN5, LRG1, LRP12, LRP5, LRP6, LRRC15, LRRC32, LRRC4, LRRC4B, LRRC4C, LRRC7, LRRN2, LSAMP, LTBP1, LTBP2, LY6D, LY9, LYN, LYPD3, LYVE1
MACF1, MAD1L1, MAD2L1, MAD2L2, MADCAM1, MAEA, MAG, MAGI1, MALT1, MAP1B, MAP2K1, MAP2K5, MAP3K8, MAP4, MAP4K4, MAP7, MAPK14, MAPK3, MAPK7, MAPRE1, MARCHF7, MARK2, MBP, MCAM, MCPH1, MDGA1, MDK, MEGF10, MEGF11, MELTF, MERTK, METAP1, METTL3, MFAP4, MFGE8, MFSD2B, MIA3, MICALL2, MINK1, MIP, MISP, MKLN1, MMP12, MMP14, MMP2, MMP24, MMRN1, MMRN2, MOG, MOS
MPP7, MPZ, MPZL2, MPZL3, MSLN, MSLNL, MSN, MTCL1, MTOR, MTSS1, MUC1, MUC16, MUC21, MUC4, MXRA8, MYADM, MYBPC1, MYBPC2, MYBPC3, MYBPH, MYF5, MYH10, MYH9, MYL12A, MYL9, MYO10, MYO18A, MYO1G, MYO9A, MYOC, MYOCD, MYOT, MYPN, NCAM1, NCAM2, NCAN, NCK1, NCK2, NCKAP1, NCKAP1L, NDC80, NDE1, NDEL1, NDFIP1, NDNF, NECTIN1, NECTIN2, NECTIN3, NECTIN4, NEDD9
NEGR1, NEO1, NEXMIF, NEXN, NF1, NF2, NFASC, NFAT5, NFKBID, NFKBIZ, NHERF1, NID1, NID2, NINJ1, NINJ2, NKAP, NLGN1, NLGN2, NLGN3, NLGN4X, NLGN4Y, NLRP3, NME2, NOD2, NODAL, NOTCH1, NOTCH4, NPHP1, NPHP3, NPHP4, NPHS1, NPNT, NPTN, NPY, NPY2R, NR4A3, NR5A2, NRARP, NRCAM, NRP1, NRP2, NRXN1, NRXN2, NRXN3, NSFL1C, NT5E, NTM, NTN1, NTN4, NTNG1
NTNG2, NUAK1, NUMA1, OLFM4, OLFML2A, OLFML2B, OLR1, OMD, OMG, ONECUT1, ONECUT2, OOEP, OPA1, OPCML, OPHN1, OTOA, P2RY12, P4HB, PAFAH1B1, PAG1, PAK1, PAK4, PALLD, PALS1, PARD3, PARD3B, PARD6A, PARD6B, PARD6G, PARP12, PARVA, PARVB, PARVG, PATJ, PAWR, PAX6, PBRM1, PBXIP1, PCDH1, PCDH10, PCDH11X, PCDH11Y, PCDH12, PCDH15, PCDH17, PCDH18, PCDH19, PCDH20, PCDH7, PCDH8
PCDH9, PCDHA1, PCDHA10, PCDHA11, PCDHA12, PCDHA13, PCDHA2, PCDHA3, PCDHA4, PCDHA5, PCDHA6, PCDHA7, PCDHA8, PCDHA9, PCDHAC1, PCDHAC2, PCDHB1, PCDHB10, PCDHB11, PCDHB12, PCDHB13, PCDHB14, PCDHB15, PCDHB16, PCDHB18P, PCDHB2, PCDHB3, PCDHB4, PCDHB5, PCDHB6, PCDHB7, PCDHB8, PCDHB9, PCDHGA1, PCDHGA10, PCDHGA11, PCDHGA12, PCDHGA2, PCDHGA3, PCDHGA4, PCDHGA5, PCDHGA6, PCDHGA7, PCDHGA8, PCDHGA9, PCDHGB1, PCDHGB2, PCDHGB3, PCDHGB4, PCDHGB5
PCDHGB6, PCDHGB7, PCDHGC3, PCDHGC4, PCDHGC5, PCK1, PDCD1, PDCD1LG2, PDCD6IP, PDE3B, PDGFB, PDGFRA, PDIA2, PDIA3, PDLIM1, PDLIM5, PDPK1, PDPN, PDZD2, PEAK1, PEAR1, PECAM1, PELI1, PERP, PGM5, PHF10, PHLDB2, PIEZO1, PIK3CB, PIK3CD, PIK3CG, PIK3R1, PIK3R2, PIK3R6, PIP5K1A, PIP5K1C, PKD1, PKD1L1, PKHD1, PKN2, PKP1, PKP2, PKP3, PKP4, PLA2G2A, PLA2G2D, PLA2G2F, PLA2G5, PLAU, PLAUR
PLEK, PLEKHA2, PLEKHA7, PLEKHG3, PLEKHG4B, PLET1, PLG, PLK1, PLPP3, PLXNB1, PLXNB2, PLXNB3, PLXNC1, PLXND1, PML, PNN, PNP, PODXL, PODXL2, POLDIP2, POLR2A, POPDC1, POSTN, PPARA, PPARD, PPFIA1, PPFIA2, PPFIBP1, PPIA, PPM1F, PPP1CA, PPP1CB, PPP1R12A, PPP3CA, PRDX2, PREX1, PRICKLE1, PRKAA1, PRKAR1A, PRKCA, PRKCD, PRKCE, PRKCI, PRKCQ, PRKCZ, PRKD1, PRKD2, PRKG1, PRKX, PRKY
PRLR, PRNP, PRPH2, PRSS2, PRTG, PSEN1, PSG11, PSG2, PSG5, PSTPIP1, PTEN, PTK2, PTK2B, PTK7, PTPN1, PTPN11, PTPN2, PTPN22, PTPN23, PTPN6, PTPRA, PTPRC, PTPRD, PTPRF, PTPRG, PTPRJ, PTPRK, PTPRM, PTPRO, PTPRR, PTPRS, PTPRT, PTPRU, PVR, PXDN, PXN, PYCARD, RAB10, RAB11FIP2, RAB1A, RAB40C, RAC1, RAC2, RAC3, RACK1, RADIL, RAG1, RAG2, RAP1B, RAP1GAP
RAP2B, RARA, RASA1, RASAL3, RASGRP1, RBPJ, RC3H1, RC3H2, RCC2, REG3A, RELA, RELL2, RELN, RET, RGCC, RGMB, RHOA, RHOB, RHOBTB1, RHOBTB2, RHOD, RHOG, RHOH, RHOJ, RHOQ, RHOU, RHOV, RIC8A, RICTOR, RIN2, RIPK2, RIPOR2, RNASE10, RND1, RND3, RNF7, ROBO1, ROBO2, ROBO3, ROBO4, ROCK1, ROCK2, ROM1, ROPN1B, RPGRIP1L, RPS3, RPSA, RPSA2, RRAS, RREB1
RS1, RSU1, RUFY3, RUNX1, RUNX3, S100A10, S100A11, S100A8, S100A9, S100B, S1PR1, SAA1, SAPCD2, SART1, SASH3, SCARF1, SCARF2, SCGB1A1, SCN1B, SCRIB, SDC4, SDCCAG8, SDK1, SDK2, SELE, SELENOK, SELL, SELP, SELPLG, SEMA3E, SEMA4D, SEMA5A, SEMA6A, SERPINB8, SERPINE1, SERPINE2, SERPINF2, SFN, SFRP1, SFRP2, SFRP5, SFTPD, SGCE, SH2B3, SH3BP1, SHB, SHC1, SHH, SHTN1, SIGLEC1
SIGLEC10, SIGLEC11, SIGLEC12, SIGLEC14, SIGLEC16, SIGLEC5, SIGLEC6, SIGLEC7, SIGLEC8, SIGLEC9, SIPA1, SIPA1L3, SIRPA, SIRPB1, SIRPG, SKA1, SKA2, SKA3, SKAP1, SKP2, SLAMF1, SLAMF7, SLC23A2, SLC39A8, SLC4A2, SLC6A4, SLC7A1, SLC7A11, SLC9A1, SLC9A6, SLIT2, SLITRK1, SLITRK2, SLITRK3, SLITRK5, SLK, SLURP1, SMAD3, SMAD6, SMAD7, SMARCA2, SMARCA4, SMARCB1, SMARCC1, SMARCC2, SMARCD1, SMARCD2, SMARCD3, SMARCE1, SMO
SMOC1, SMOC2, SNAI2, SNED1, SNX27, SOCS1, SOCS5, SOCS6, SORBS1, SORBS3, SOX12, SOX13, SOX2, SOX4, SOX9, SPACA4, SPAG5, SPAM1, SPARC, SPARCL1, SPDL1, SPECC1L, SPI1, SPINK5, SPINT2, SPN, SPOCK1, SPOCK2, SPOCK3, SPON1, SPON2, SPP1, SPRY1, SPRY2, SPRY4, SPTA1, SRC, SRCIN1, SRF, SRGAP2, SRPX, SRPX2, SSC5D, SSPN, SSPOP, SSX2IP, ST3GAL4, STAB1, STAB2, STAT5A
STAT5B, STATH, STK10, STK11, STK25, STK4, STON1, STRC, STRCP1, STX3, STX4, STXBP1, STXBP3, STXBP6, SUSD5, SVEP1, SWAP70, SYK, SYMPK, SYNE4, TACSTD2, TAOK2, TARM1, TBCD, TBX21, TCF15, TCIRG1, TECTA, TEK, TENM2, TENM3, TENM4, TESC, TESK1, TESK2, TESPA1, TFE3, TFRC, TGFB1, TGFB1I1, TGFB2, TGFBI, TGFBR2, TGM2, THBS1, THBS2, THBS3, THBS4, THEMIS2, THSD1
THY1, TIAM1, TIGIT, TIMM10B, TINAG, TINAGL1, TJP1, TJP2, TJP3, TLN1, TLN2, TM9SF4, TMEM102, TMEM131L, TMEM47, TMEM8B, TMIGD1, TMIGD2, TMOD3, TMX1, TNC, TNF, TNFAIP6, TNFAIP8L2, TNFRSF12A, TNFRSF13C, TNFRSF14, TNFRSF18, TNFRSF21, TNFSF11, TNFSF13B, TNFSF14, TNFSF18, TNFSF4, TNFSF9, TNIP1, TNN, TNR, TNXB, TOR1A, TPBG, TPM1, TRAF3IP2, TRAF6, TRIM29, TRIOBP, TRIP6, TRO, TROAP, TRPM7
TRPV4, TSC1, TSPAN32, TSPAN9, TSPO, TTC8, TTYH1, TUBB1, TWSG1, TYK2, TYRO3, UBASH3B, UBXN2B, UFL1, UMOD, UNC13D, UNC5D, USP5, UST, UTRN, VAMP3, VANGL2, VAV1, VAV3, VCAM1, VCAN, VCL, VEGFA, VEZT, VIT, VMP1, VNN1, VPS33B, VSIG10, VSIG10L2, VSIG4, VSIR, VTCN1, VTN, VWA1, VWA2, VWC2, VWF, WASHC2C, WDPCP, WDR1, WEE1, WHAMM, WNK1, WNT1
WNT10B, WNT11, WNT3A, WNT4, WNT5A, WNT7A, WNT7B, WWC1, XBP1, XCL1, XG, YES1, YTHDF2, YWHAG, ZAN, ZAP70, ZBTB1, ZBTB16, ZBTB7B, ZC3H12A, ZC3H8, ZDHHC2, ZDHHC21, ZFHX3, ZFP36L1, ZMIZ1, ZNF703, ZP3, ZP4, ZW10, ZYX

Category: adhesion